Affinity maturation, a turning point between life and death for germinal centre (GC) B cells: a working hypothesis
Life and death within germinal centres: a double-edged sword. Liliana Guzman-Rojas, et al. Immunology. 2002 Oct;107(2):167-175. PMC1782796, F7

Affinity maturation, a turning point between life and death for germinal centre (GC) B cells: a working hypothesis. As shown in and , and as exhaustively reported by many laboratories, B cells will mercilessly die upon entry to the GC. Should somatic hypermutation hit the appropriate codons that result in a quasi-perfect antigen-binding match, a series of signals could be transduced, leading to CD4–CD154-dependent cell survival and the abrogation of apoptosis. Conversely, failure to produce the expected antibody specificities could prevent AT-hook transcription factor (AKNA) expression, thus leading to poor or no CD154-mediated signalling and the execution of the default-death pathway. The other side of the sword considers: non-discriminatory, strong, and sustained CD40–CD154 signalling; defective Fas or Fas ligand (FasL) function, via mutations;– excessive and non-discriminatory Fas–FasL signalling; and variations of the same theme. The equilibrium between the mechanisms that control life and death within GC therefore determines the virtual difference between homeostasis and disease.

Possible Homo sapiens genes, matched automatically to the figure's text: CD40, AKNA, BIN2
